Left side:
- all-trans-retinol: CHEBI:17336; formula C20H30O, charge 0; SMILES CC1=C(/C=C/C(C)=C/C=C/C(C)=C/CO)C(C)(C)CCC1
Right side:
- 13-cis-retinol: CHEBI:45479; formula C20H30O, charge 0; SMILES CC1=C(/C=C/C(C)=C/C=C/C(C)=C\CO)C(C)(C)CCC1
Reaction SMILES (left to right): CC1=C(/C=C/C(C)=C/C=C/C(C)=C/CO)C(C)(C)CCC1>>CC1=C(/C=C/C(C)=C/C=C/C(C)=C\CO)C(C)(C)CCC1
Status: approved, chemically balanced.

Enzymes curated in Swiss-Prot (8 proteins, 8 organisms):
- Gallus gallus (Chicken): DEGS1, Sphingolipid delta(4)-desaturase DES1 (Q5F3C1; physiological direction left-to-right; experimental; PMID:23143414)
- Alexandromys fortis (Reed vole) (Microtus fortis): DEGS1, Sphingolipid delta(4)-desaturase DES1 (Q6UQ04; physiological direction left-to-right; by similarity)
- Bos taurus (Bovine): DEGS1, Sphingolipid delta(4)-desaturase DES1 (Q3ZBY7; physiological direction left-to-right; by similarity)
- Homo sapiens (Human): DEGS1, Sphingolipid delta(4)-desaturase DES1 (O15121; physiological direction left-to-right; by similarity)
- Mus musculus (Mouse): Degs1, Sphingolipid delta(4)-desaturase DES1 (O09005; physiological direction left-to-right; by similarity)
- Pongo abelii (Sumatran orangutan) (Pongo pygmaeus abelii): DEGS1, Sphingolipid delta(4)-desaturase DES1 (Q5RE51; physiological direction left-to-right; by similarity)
- Rattus norvegicus (Rat): Degs1, Sphingolipid delta(4)-desaturase DES1 (Q5XIF5; physiological direction left-to-right; by similarity)
- Xenopus tropicalis (Western clawed frog) (Silurana tropicalis): degs1, Sphingolipid delta(4)-desaturase DES1 (Q68FB8; physiological direction left-to-right; by similarity)

Literature: PMID:23143414

These participants make up RHEA:55352: all-trans-retinol = 13-cis-retinol
